MNXR171326: reaction in the MetaNetX namespace

Reaction: N-terminal L-cysteinyl-[protein] + hexadecanoyl-CoA = N-terminal N-hexadecanoyl-L-cysteinyl-[protein] + CoA
Not balanced or not checked.
Compounds:
- N-terminal L-cysteinyl-[protein] (MNXM1090525; rheaG:12707)
- hexadecanoyl-CoA (MNXM1106160; chebi:57379), C37H62N7O17P3S, charge -4, SMILES CCCCCCCCCCCCCCCC(=O)SCCNC(=O)CCNC(=O)[C@H](O)C(C)(C)COP(=O)([O-])OP(=O)([O-])OC[C@H]1O[C@@H](N2C=NC3=C2N=CN=C3N)[C@H](O)[C@@H]1OP(=O)([O-])[O-]
- N-terminal N-hexadecanoyl-L-cysteinyl-[protein] (MNXM1091069; rheaG:15376)
- CoA (MNXM727276; chebi:57287), C21H32N7O16P3S, charge -4, SMILES CC(C)(COP(=O)([O-])OP(=O)([O-])OC[C@H]1O[C@@H](N2C=NC3=C2N=CN=C3N)[C@H](O)[C@@H]1OP(=O)([O-])[O-])[C@@H](O)C(=O)NCCC(=O)NCCS

The same reaction in each source database:
- Rhea 59528: N-terminal L-cysteinyl-[protein] + hexadecanoyl-CoA = N-terminal N-hexadecanoyl-L-cysteinyl-[protein] + CoA + H(+)
